4-coumaroyl-CoA:malonyl-CoA 4-coumaryltransferase (4-hydroxybenzalacetone-forming)
KEGG reaction R10234

## Equation
p-Coumaroyl-CoA + Malonyl-CoA + H2O <=> 2 CoA + 4-Hydroxycinnamoylmethane + 2 CO2

## Compounds
* H2O (C00001, H2O)
* CoA (C00010, C21H36N7O16P3S)
* CO2 (C00011, CO2)
* Malonyl-CoA (C00083, C24H38N7O19P3S)
* p-Coumaroyl-CoA (C00223, C30H42N7O18P3S)
* 4-Hydroxycinnamoylmethane (C12088, C10H10O2)

## Substrate-product pairs
* CoA / Malonyl-CoA (RC00004)
* CoA / p-Coumaroyl-CoA (RC00004)

## Enzymes
* benzalacetone synthase (EC 2.3.1.212)

## Cross-references
* RHEA: 34486
